Candidate Homo sapiens genes, from OCR of the figure and alias matching: CCL2, CCL5, CD4
Candidate Mus musculus genes, from OCR of the figure and alias matching: Ccl2, Ccl5, Cd4, Ce2

Caption: Changes in Adipose Tissue During Weight Gain. During obese adipose tissue expansion, preadipocyte differentiation is impaired, and hypoxia activates hypoxia‐inducible factor 1 (HIF‐1) to decrease adiponectin expression and upregulate leptin. HIF‐1 also promotes angiogenesis by turning on vascular endothelial growth factor (VEGF). The altered leptin:adiponectin ratio promotes proinflammatory immune cell infiltration and the formation of crown‐like structures (CLS). Dying adipocytes release free fatty acids (FFAs), which bind toll‐like receptor 4 (TLR4) on macrophages and adipocytes to activate nuclear factor kappa B (NF‐κB) and upregulate secretion of inflammatory cytokines, including tumor necrosis factor α (TNF‐α), interleukin‐6 (IL‐6), IL‐8, chemokine (C‐C motif) ligand 5 (CCL5), and CCL2. These cytokines promote lipolysis and FFA release to further activate the NF‐κB pathway, which also increases aromatase expression and estrogen synthesis. CCL2 and other cytokines serve as chemoattractants to recruit monocytes/macrophages. These feed‐forward loops establish a chronic inflammatory milieu in obese adipose tissue. IFN‐γ indicates interferon gamma; TGF‐β, transforming growth factor beta; TNFR, tumor necrosis factor receptor; Th1, T‐helper 1 cells; Th17, T‐helper 17 cells; Treg, T‐regulatory cells.
Paper: Obesity and adverse breast cancer risk and outcome: Mechanistic insights and strategies for intervention. Manuel Picon‐Ruiz, et al. CA Cancer J Clin. 2017 Sep-Oct;67(5):378-397. PMC5591063, F4
Pathway figure: Changes in Adipose Tissue During Weight Gain
